Regulon: Rv2250c regulon
Species: Mycobacterium tuberculosis H37Rv
Database: Abasy Atlas
Regulator gene: HTH-type transcriptional regulator

Activated targets (4):
- scoA, succinyl-CoA:3-ketoacid-CoA transferase subunit A: weak evidence
- Rv3023c, transposase: weak evidence
- Rv2250c, HTH-type transcriptional regulator: weak evidence
- Rv2666: weak evidence

Repressed targets (29):
- Rv3631, transferase: weak evidence
- Rv0138, hypothetical protein: weak evidence
- dacB1, penicillin-binding protein DacB: weak evidence
- pcp, pyrrolidone-carboxylate peptidase: weak evidence
- leuA, 2-isopropylmalate synthase: weak evidence
- Rv0196, HTH-type transcriptional regulator: weak evidence
- lppW, alanine-rich lipoprotein LppW: weak evidence
- Rv0877, hypothetical protein: weak evidence
- vapC11, ribonuclease VapC11: weak evidence
- Rv0205, transmembrane protein: weak evidence
- Rv2390c, hypothetical protein: weak evidence
- Rv2749, hypothetical protein: weak evidence
- Rv1868, hypothetical protein: weak evidence
- recA, recombinase A: weak evidence
- Rv1747, ABC transporter ATP-binding protein/permease: weak evidence
- Rv0367c, hypothetical protein: weak evidence
- phoP, two component system response transcriptional positive regulator PhoP: weak evidence
- msrA, peptide methionine sulfoxide reductase MsrA: weak evidence
- Rv3267, hypothetical protein: weak evidence
- dnaQ, DNA polymerase III subunit epsilon: weak evidence
- aac, aminoglycoside 2'-N-acetyltransferase: weak evidence
- ethA, monooxygenase EthA: weak evidence
- PE36, PE family protein PE36: weak evidence
- Rv2250A: weak evidence
- Rv0537c, integral membrane protein: weak evidence
- pepQ, cytoplasmic peptidase PepQ: weak evidence
- nirB, nitrite reductase large subunit NirB: weak evidence
- Rv0318c, integral membrane protein: weak evidence
- mmpL13a, transmembrane transport protein: weak evidence

Targets with no stated sign (118):
- scoB, succinyl-CoA:3-ketoacid-CoA transferase subunit B: weak evidence
- Rv1046c: weak evidence
- idsB, polyprenyl synthetase IdsB: weak evidence
- aspS, aspartate--tRNA ligase: weak evidence
- PPE7, PPE family protein PPE7: weak evidence
- Rv3269, hypothetical protein: weak evidence
- blaI, transcriptional repressor BlaI: weak evidence
- Rv1714, oxidoreductase: weak evidence
- Rv2658c, prophage protein: weak evidence
- Rv1718, hypothetical protein: weak evidence
- eccC5, ESX-5 type VII secretion system protein EccC5: weak evidence
- ctpA, cation transporter ATPase A: weak evidence
- clpB, chaperone protein ClpB: weak evidence
- Rv2114, hypothetical protein: weak evidence
- Rv0477, hypothetical protein: weak evidence
- Rv0049, hypothetical protein: weak evidence
- mftE, mycofactocin system creatinine amidohydrolase family protein MftE: weak evidence
- Rv0519c, membrane protein: weak evidence
- Rv0842, integral membrane protein: weak evidence
- pimE, polyprenol-phosphate-mannose-dependent alpha-(1-2)-phosphatidylinositol pentamannoside mannosyltransferase: weak evidence
- Rv0688, ferredoxin reductase: weak evidence
- ftsE, cell division ATP-binding protein FtsE: weak evidence
- Rv3660c, hypothetical protein: weak evidence
- Rv0538, membrane protein: weak evidence
- Rv3916c, hypothetical protein: weak evidence
- ftsK, DNA translocase FtsK: weak evidence
- Rv0687, NAD-dependent oxidoreductase: weak evidence
- rpfD, resuscitation-promoting factor RpfD: weak evidence
- kshA, 3-ketosteroid-9-alpha-hydroxylase oxygenase subunit: weak evidence
- glyQS, glycine--tRNA ligase: weak evidence
- ppe24, PPE family protein PPE24: weak evidence
- fadE8, acyl-CoA dehydrogenase FadE8: weak evidence
- rplO, 50S ribosomal protein L15: weak evidence
- Rv1879, hypothetical protein: weak evidence
- ligD, multifunctional non-homologous end joining DNA repair protein/ATP dependent DNA ligase LigD: weak evidence
- Rv0520: weak evidence
- Rv3142c, hypothetical protein: weak evidence
- icl, isocitrate lyase: weak evidence
- Rv3120, hypothetical protein: weak evidence
- Rv3851, membrane protein: weak evidence
- metK, S-adenosylmethionine synthetase: weak evidence
- Rv0250c, hypothetical protein: weak evidence
- relE, toxin RelE: weak evidence
- choD, cholesterol oxidase: weak evidence
- rpoB, DNA-directed RNA polymerase subunit beta: weak evidence
- tuf, elongation factor Tu: weak evidence
- ctaC, cytochrome C oxidase subunit II: weak evidence
- yrbE1A, membrane protein: weak evidence
- ispH2, 4-hydroxy-3-methylbut-2-enyl diphosphate reductase: weak evidence
- Rv3922c, membrane protein insertion efficiency factor: weak evidence
- Rv0513, transmembrane protein: weak evidence
- accD3, acetyl-CoAcarboxylase carboxyl transferase subunit beta: weak evidence
- Rv0210, hypothetical protein: weak evidence
- ftsX, cell division protein FtsX: weak evidence
- Rv2536, transmembrane protein: weak evidence
- Rv0452, transcriptional regulator: weak evidence
- Rv2640c, ArsR family transcriptional regulator: weak evidence
- lprO, lipoprotein LprO: weak evidence
- lprL, Mce family lipoprotein LprL: weak evidence
- rpsD, 30S ribosomal protein S4: weak evidence
- Rv1990A: weak evidence
- Rv2028c, universal stress protein: weak evidence
- Rv1624c, membrane protein: weak evidence
- Rv3143, response regulator: weak evidence
- Rv2737A: weak evidence
- Rv2347c, ESAT-6 like protein EsxP: weak evidence
- Rv1754c, hypothetical protein: weak evidence
- vapC39, ribonuclease VapC39: weak evidence
- Rv0913c, dioxygenase: weak evidence
- sppA, protease IV SppA: weak evidence
- vapB37, antitoxin VapB37: weak evidence
- Rv0501, UDP-glucose 4-epimerase GalE: weak evidence
- mku, non-homologous end joining protein Ku: weak evidence
- Rv0063, oxidoreductase: weak evidence
- cadI, cadmium inducible protein CadI: weak evidence
- fbpA, diacylglycerol acyltransferase/mycolyltransferase Ag85A: weak evidence
- Rv3661, hypothetical protein: weak evidence
- Rv0731c, S-adenosylmethionine-dependent methyltransferase: weak evidence
- Rv3263, DNA methylase: weak evidence
- mmpS4, membrane protein MmpS4: weak evidence
- Rv2657c, prophage protein: weak evidence
- ethR, HTH-type transcriptional repressor EthR: weak evidence
- PE_PGRS44, PE-PGRS family protein PE_PGRS44: weak evidence
- higA3, transcriptional regulator: weak evidence
- Rv0257, hypothetical protein: weak evidence
- prcA, proteasome subunit alpha: weak evidence
- fabD, malonyl CoA-acyl carrier protein transacylase: weak evidence
- fabG, short-chain type dehydrogenase/reductase: weak evidence
- sir, sulfite reductase: weak evidence
- Rv1546, hypothetical protein: weak evidence
- hpx, non-heme haloperoxidase Hpx: weak evidence
- lpqE, lipoprotein LpqE: weak evidence
- vapB11, antitoxin VapB11: weak evidence
- Rv1073, hypothetical protein: weak evidence
- adhC, NADP-dependent alcohol dehydrogenase: weak evidence
- PE20, PE family protein PE20: weak evidence
- Rv3762c, hydrolase: weak evidence
- Rv2286c, hypothetical protein: weak evidence
- smtB, HTH-type transcriptional regulator SmtB: weak evidence
- Rv0756c, hypothetical protein: weak evidence
- whiB4, transcriptional regulator WhiB4: weak evidence
- Rv0221, diacyglycerol O-acyltransferase: weak evidence
- whiB1, transcriptional regulator WhiB1: weak evidence
- Rv2287, Na(+)/H(+) transporter: weak evidence
- Rv2923c, hypothetical protein: weak evidence
- lysX, bifunctional lysine--tRNA ligase/phosphatidylglycerol lysyltransferase: weak evidence
- Rv1950c, hypothetical protein: weak evidence
- secY, preprotein translocase SecY: weak evidence
- mak, maltokinase: weak evidence
- Rv1556, HTH-type transcriptional regulator: weak evidence
- Rv1158c, hypothetical protein: weak evidence
- Rv3680, anion transporter ATPase: weak evidence
- nanT, sialic acid-transport integral membrane protein NanT: weak evidence
- arsB2, arsenical-transport integral membrane protein ArsB: weak evidence
- fadA2, acetyl-CoA acetyltransferase FadA: weak evidence
- nrdI, NrdI protein: weak evidence
- lpqW, monoacyl phosphatidylinositol tetramannoside-binding protein LpqW: weak evidence
- Rv2140c, hypothetical protein: weak evidence
